Pathway figure: Speciation of [(dmpe)2FeH2] 3 into multiple structures dependent on the reaction conditions, with potential thermal activation in addition to the light-dependent and light-independent pathways
Paper: Molecular-level insight into the multiple mechanistic pathways in iron-catalysed alkene dimerisation. Joseph H. P. Cockcroft, et al. Chem Sci. 2025 Oct 29;16(47). PMC12571196, S4
